ENO3: innate immunity interactions
Curated in InnateDB. Organism: Homo sapiens.

APP physically associates with ENO3 (physical association). protein array, PMID 21832049